Reaction: FMNH2 + 2 Salmochelin-S2-Fe-III = FMN + 2 Fe(2+) + 2 Salmochelin-S2
Not balanced or not checked.
Compounds:
- FMNH2 (MNXM1107623; chebi:57618), C17H21N4O9P, charge -2, SMILES CC1=C(C)C=C2C(=C1)NC1=C(NC(=O)NC1=O)N2C[C@H](O)[C@H](O)[C@H](O)COP(=O)([O-])[O-]
- Salmochelin-S2-Fe-III (MNXM146230; biggM:salchs2fe)
- FMN (MNXM1364147; chebi:17621), C17H21N4O9P, charge 0, SMILES CC1=C(C)C=C2C(=C1)N=C1C(=O)NC(=O)N=C1N2C[C@H](O)[C@H](O)[C@H](O)COP(=O)(O)O
- Fe(2+) (MNXM1370983; chebi:29033), Fe, charge 2, SMILES [Fe+2]
- Salmochelin-S2 (MNXM146229; biggM:salchs2)

The same reaction in each source database:
- BiGG: 2 Fe2+ mitochondria + FMN C17H19N4O9P + 2 H+ + 2 Salmochelin-S2 = Reduced FMN + 2 Salmochelin-S2-Fe-III

Names: Salmochelin s2 Fe III reduction and offloading

Source identifiers: BiGG SALCHS2FER2
MetaNetX MNXR104245
